Caption: Top three ranked pathways to propylene glycol (commercial route ranked #3). Blue arrows denote chemical/chemocatalytic reactions reported in Reaxys. The #1 pathway closely resembles the commercial route and has been reported to achieve a 95% yield.57 However, it employs an expensive osmium catalyst, which may have limited its adoption in industrial applications
Paper: Discovery of hybrid chemical synthesis pathways with DORAnet. Quan Zhang, et al. Digit Discov. 2025 Sep 26;4(11). PMC12512011, F11
Pathway figure: Hybrid chemical synthesis pathways with DORAnet
